There are two piRNA biogenesis pathways: the primary pathway and the secondary pathway [25,46]
piRNA-Mediated Maintenance of Genome Stability in Gametogenesis and Cancer. Martyna Zawalska, et al. Genes (Basel). 2025 Jul;16(7). PMC12295023, F2

There are two piRNA biogenesis pathways: the primary pathway and the secondary pathway [25,46]. The primary pathway starts in the nucleus, where piRNA clusters are transcribed by RNA polymerase II (POL II). The resulting piRNA precursor is exported to the cytoplasm, where it connects with the Zucchini protein (Zuc), whose function is to split the transcribed strand at specific sites starting with a uracil (U) [6]. The 5′ end of the cut-out fragments connects with the PIWI protein (PIWI), creating a pre-piRNA in which the first nucleotide is uracil. The 3′ end undergoes methylation (by the methyltransferase Hen1) and is converted to 2′-OCH3 [36,37,38]. This mature piRNA is trimmed by the exonuclease Trimmer/PNLDC1 to produce mature initiator piRNAs, which is crucial in the secondary pathway. The initiator piRNA, the product of the primary pathway, begins the ping-pong cycle by slicing transposon mRNA into smaller sections, generating pre-pre-piRNAs. Each piece is bound by a PIWI protein creating pre-piRNA. The 3′ end of the generated molecule is trimmed by the exonuclease Trimmer/PNLDC1 and methylated by the methyltransferase Hen1 to finally produce the mature piRNA [25,46,47,48]
